# hsa-miR-1269a

Organism: Homo sapiens
Source: miRTarBase
Content: experimentally tested microRNA to target interactions; genes are those of the organism named

Repressed targets with strong evidence (1):
- SOX6 (SRY-box transcription factor 6): Luciferase reporter assay, qRT-PCR; PMID 26692953

Weak evidence from HITS-CLIP, PMID 19536157 (3):
ARK2C P2RY6 ATAD2B

Weak evidence from HITS-CLIP, PMID 23313552 (3):
- REPIN1 (replication initiator 1)
- ACACA (acetyl-CoA carboxylase alpha)
- PLAGL2 (PLAG1 like zinc finger 2)

Weak evidence from HITS-CLIP, PMID 23824327 (8):
- CMKLR1 (chemerin chemokine-like receptor 1)
- DENND6A (DENN domain containing 6A)
- ITPRIPL1 (ITPRIP like 1)
- MGAT5 (alpha-1,6-mannosylglycoprotein 6-beta-N-acetylglucosaminyltransferase)
- MYO18A (myosin XVIIIA)
- OR6A2 (olfactory receptor family 6 subfamily A member 2)
- SPANXN1 (SPANX family member N1)
- SPANXN5 (SPANX family member N5)

Weak evidence from PAR-CLIP, PMID 20371350 (2):
ZNF425, OPHN1

Weak evidence from PAR-CLIP, PMID 22012620 (2):
- ESYT2 (extended synaptotagmin 2)
- KCNMB1 (potassium calcium-activated channel subfamily M regulatory beta subunit 1)

Weak evidence from PAR-CLIP, PMID 22291592 (1):
FITM2

Weak evidence from PAR-CLIP, PMID 23446348 (3):
EN2, H2AC11, KCTD15

Weak evidence from PAR-CLIP, PMID 23592263 (6):
H6PD SLC38A2 LHFPL3 SCD SACK1G CACNA2D3

Weak evidence from PAR-CLIP, PMID 24398324 (1):
C6orf120

Weak evidence from PAR-CLIP, PMID 26701625 (3):
- CBX6 (chromobox 6)
- LMNB2 (lamin B2)
- E2F6 (E2F transcription factor 6)

Weak evidence from PAR-CLIP, PMID 27292025 (1):
- CAB39 (calcium binding protein 39)
